Reaction: D-threitol:NAD+ oxidoreductase
KEGG reaction R11342

Equation:
D-Threitol + NAD+ <=> D-Erythrulose + NADH + H+

Compounds:
- NAD+ (C00003, C21H28N7O14P2)
- NADH (C00004, C21H29N7O14P2)
- H+ (C00080, H)
- D-Erythrulose (C02022, C4H8O4)
- D-Threitol (C16884, C4H10O4)

Substrate-product pairs:
- D-Erythrulose / D-Threitol (RC00089)

Enzymes:
- D-threitol dehydrogenase (NAD+) (EC 1.1.1.403)
